diazepam (Homo sapiens): relations recorded in Recon X
These relations were computed from reaction records, so a cited paper may support only one of the underlying steps.

diazepam is used to produce formaldehyde [PMID 9586962]; nordazepam [PMID 9586962].